# PTCH1+BOC
Organism: Homo sapiens

Ligands in cell-cell communication lists:
- DHH (Desert hedgehog protein): listed by CellPhoneDB v5; Signaling by Desert hedgehog; ligand-receptor
- IHH (Indian hedgehog protein): listed by CellPhoneDB v5; Signaling by Indian hedgehog; ligand-receptor
- SHH (Sonic hedgehog protein): listed by CellPhoneDB v5; Signaling by Sonic hedgehog; ligand-receptor